Curated chemical-gene interactions, Comparative Toxicogenomics Database
Organism: Rattus norvegicus

The compound results in decreased secretion of protein:
- Ifng, Il2 (PMID 33137424)

The compound results in decreased activity of protein:
- Gper1 (PMID 35803362)

The compound results in decreased expression of protein:
- Pcna (PMID 33137424)

Interactions in context:
- the compound inhibits the reaction [Ethinyl Estradiol results in decreased expression of ABCB11 mRNA] (PMID 27090119)
- the compound inhibits the reaction [1-(4-(6-bromobenzo(1,3)dioxol-5-yl)-3a,4,5,9b-tetrahydro-3H-cyclopenta(c)quinolin-8-yl)ethanone results in increased activity of ACHE protein] (PMID 31034797)
- the compound inhibits the reaction [alpinetin results in increased activity of ACHE protein] (PMID 31034797)
- the compound inhibits the reaction [daidzin results in increased expression of ACHE mRNA] (PMID 31034797)
- the compound inhibits the reaction [daidzin results in increased expression of and results in increased activity of ACHE protein] (PMID 31034797)
- the compound inhibits the reaction [irisflorentin results in increased activity of ACHE protein] (PMID 31034797)
- the compound inhibits the reaction [lysionotin results in increased activity of ACHE protein] (PMID 31034797)
- the compound inhibits the reaction [bisphenol A results in increased expression of AGT mRNA] (PMID 30677511)
- the compound inhibits the reaction [bisphenol A results in increased expression of AGT protein] (PMID 30677511)
- the compound binds to and results in decreased activity of GPER1 protein (PMID 24782323)
- [the compound binds to and results in decreased activity of GPER1 protein] inhibits the reaction [[Raloxifene Hydrochloride results in increased activity of GPER1 protein] which results in increased expression of SLC1A2 protein] (PMID 24782323)
- [the compound binds to and results in decreased activity of GPER1 protein] which results in decreased expression of SLC1A2 protein (PMID 24782323)
- the compound inhibits the reaction [[1-(4-(6-bromobenzo(1,3)dioxol-5-yl)-3a,4,5,9b-tetrahydro-3H-cyclopenta(c)quinolin-8-yl)ethanone binds to and results in increased activity of GPER1 protein] which results in increased expression of SLC1A2 protein] (PMID 22645130)
- [the compound results in decreased activity of GPER1 protein] inhibits the reaction [[Raloxifene Hydrochloride results in increased activity of GPER1 protein] which results in increased expression of SLC1A3 protein] (PMID 24782323)
- [the compound results in decreased activity of GPER1 protein] which results in decreased expression of SLC1A3 protein (PMID 24782323)
- [boric acid results in increased abundance of Boron] promotes the reaction [the compound results in decreased secretion of IFNG protein] (PMID 33137424)
- the compound inhibits the reaction [IGF1 inhibits the reaction [1-Methyl-4-phenylpyridinium results in increased expression of NOS2 mRNA]] (PMID 33035625)
- the compound inhibits the reaction [IGF1 inhibits the reaction [1-Methyl-4-phenylpyridinium results in increased expression of NOS2 protein]] (PMID 33035625)
- the compound inhibits the reaction [IGF1 inhibits the reaction [1-Methyl-4-phenylpyridinium results in increased expression of PTGS2 mRNA]] (PMID 33035625)
- the compound inhibits the reaction [IGF1 inhibits the reaction [1-Methyl-4-phenylpyridinium results in increased expression of PTGS2 protein]] (PMID 33035625)
- the compound inhibits the reaction [IGF1 protein inhibits the reaction [1-Methyl-4-phenylpyridinium results in increased phosphorylation of MAPK8 protein]] (PMID 33035625)
- the compound inhibits the reaction [IGF1 protein inhibits the reaction [1-Methyl-4-phenylpyridinium results in increased phosphorylation of NFKBIA protein]] (PMID 33035625)
- the compound inhibits the reaction [estradiol-17 beta-glucuronide results in increased phosphorylation of IGF1R protein] (PMID 29090346)
- [boric acid results in increased abundance of Boron] promotes the reaction [the compound results in decreased secretion of IL2 protein] (PMID 33137424)
- the compound inhibits the reaction [bisphenol A results in increased expression of IL6 mRNA] (PMID 30677511)
- the compound inhibits the reaction [bisphenol A results in increased phosphorylation of MAPK1 protein] (PMID 30677511)
- the compound inhibits the reaction [bisphenol A results in increased phosphorylation of MAPK3 protein] (PMID 30677511)
- [boric acid results in increased abundance of Boron] promotes the reaction [the compound results in decreased expression of PCNA protein] (PMID 33137424)
- the compound inhibits the reaction [daidzin results in increased expression of PRIMA1 mRNA] (PMID 31034797)
- the compound inhibits the reaction [Ethinyl Estradiol results in decreased expression of SLCO1A2 protein] (PMID 27090119)
- the compound inhibits the reaction [bisphenol A results in increased expression of TNF mRNA] (PMID 30677511)

Effects on cell and tissue processes:
- the compound inhibits the reaction [bisphenol A results in increased apoptotic process], in Insulin-Secreting Cells, Cell Line, Tumor (PMID 35461094)
- the compound results in increased apoptotic process, in Spleen, Lymphocytes (PMID 33137424)
- [boric acid results in increased abundance of Boron] promotes the reaction [the compound results in increased apoptotic process], in Spleen, Lymphocytes (PMID 33137424)
- the compound inhibits the reaction [bisphenol A results in increased cell population proliferation], in Aorta, Myocytes, Smooth Muscle, Cell Line (PMID 30677511)
- the compound inhibits the reaction [bisphenol F results in increased negative regulation of testosterone secretion], in Leydig Cells (PMID 35803362)
- the compound results in increased positive regulation of testosterone secretion, in Leydig Cells (PMID 35803362)
- the compound inhibits the reaction [nonylphenol results in increased positive regulation of the force of heart contraction by chemical signal], in Heart (PMID 26070386)
- the compound results in increased testosterone biosynthetic process, in Leydig Cells (PMID 35810996)

Compound: 4-(6-bromo-1,3-benzodioxol-5-yl)-3a,4,5,9b-3H-cyclopenta(c)quinoline (MeSH C568862)
